Subunit: CFD
Organism: Homo sapiens

Complexes listed under this subunit:
CFD x2 [PDB; PDB:6qmt, PDB:4cbo, PDB:6fuj, PDB:5tcc, PDB:6vmk, PDB:5tca, PDB:4cbn, PDB:6fug]